A KEGG ortholog group

Functional classification:
- KEGG Orthology (KO) > Not Included in Pathway or Brite > Poorly characterized > Function unknown

The ortholog described above: uncharacterized protein
KEGG ortholog K06867

Genes in model organisms:
- Saccharomyces cerevisiae (budding yeast): YCR051W, ANK1, HOS4, MGA2, SPT23, YAR1, YPR090W
- Escherichia coli K-12 MG1655: yahD, arpA
- Schizosaccharomyces pombe (fission yeast): dhm1, yar1, mga2, ank1
- Pseudomonas aeruginosa PAO1: PA2498, PA3287, PA4612
- Synechocystis sp. PCC 6803: ank

Cross-references:
- COG: COG0666
